Sphingadienine-1-phosphate levels are regulated by a novel glycoside hydrolase family 1 glucocerebrosidase widely distributed in seed plants
Sphingadienine-1-phosphate levels are regulated by a novel glycoside hydrolase family 1 glucocerebrosidase widely distributed in seed plants. Jinichiro Koga, et al. J Biol Chem. 2021 Nov;297(5):101236. PMC8571087, F4

Metabolic pathways of glucosylceramides in rice. Blue arrows represent a pathway of stomatal closure induction by sphingagienine-1-phospate generated from glucosylceramides containing sphingadienine by Os3BGlu6. The arrow thickness for GH1 GCase shows the strength of GCase activity for each substrate. The dotted arrows represent hypothetical pathways.
